Organism: Arabidopsis thaliana
Source: AGRIS AtRegNet

Activated targets (1):
- ERD1 (AT5G51070), Clp ATPase: direct, Tran et al. 2004, PMID 15319476

Regulon: NAC3 regulon
Regulator gene: AT3G15500, NAC domain containing protein 3
